Pathway: lipoprotein biosynthesis (signal peptide cleavage)
Organism: Pseudomonas fluorescens (strain Pf0-1)

Class: Protein modification

Member: Lipoprotein signal peptidase, gene lspA (Pfl01_4851), UniProt Q3K6L6, EC 3.4.23.36
  Release of signal peptides from bacterial membrane prolipoproteins. Hydrolyzes -Xaa-Yaa-Zaa-|-(S,diacylglyceryl)Cys-, in which Xaa is hydrophobic (preferably Leu), and Yaa (Ala or Ser) and Zaa (Gly or Ala) have small, neutral side chains.
  Location: Cell inner membrane; Multi-pass membrane protein
  Evidence for the pathway: by sequence model
